glutamine---tRNA ligase (EC 6.1.1.18): catalytic mechanism

Aminoacyl-tRNA synthetases are required in all three domains of life for covalently attaching amino acids to their cognate tRNA molecules for use in protein synthesis. Glutamine-tRNA ligase (EC:6.1.1.18) is a class IC aminoacyl-tRNA ligase that catalyses the ligation of L-Gln to it's corresponding tRNA.
Reference protein: Glutamine--tRNA ligase, glnS (P00962) of Escherichia coli (strain K12)
Reaction: L-glutamine zwitterion (CHEBI:58359) + AMP 3'-end(1-) residue (CHEBI:78442) + ATP(4-) (CHEBI:30616) => diphosphate(3-) (CHEBI:33019) + 3'-(L-glutaminyl)adenylyl zwitterionic group (CHEBI:78521) + adenosine 5'-monophosphate(2-) (CHEBI:456215)

Mechanism proposal 1 (rating 3 of 3): The reaction mechanism follows the normal adenylate pathway in which glutamate displaces the diphosphate moiety from ATP. Then a water molecule, activated by Glu34, abstracts the proton from the C2 of the tRNA adenine group, which in turn attacks the carbonyl of the Gln-AMP moiety.
Step 1. 
References: Glutaminyl-tRNA synthetase. (PMID:9372179); How glutaminyl-tRNA synthetase selects glutamine (PMID:9562563); Escherichia coli glutaminyl-tRNA synthetase is electrostatically optimized for binding of its cognate substrates. (PMID:15327945)

Catalytic residues:
- Glu35 (Glu34 in PDB 1euy chain A, CATH 3.40.50.620): proton shuttle (general acid/base)
- Lys271 (Lys270 in PDB 1euy chain A, CATH 1.10.1160.10): electrostatic stabiliser
- Arg261 (Arg260 in PDB 1euy chain A, CATH 1.10.1160.10): electrostatic stabiliser
